MNXR170543: lycopene epsilon-cyclase

Reaction: a carotenoid psi-end group = a carotenoid epsilon-end group
Not balanced or not checked.
Compounds:
- a carotenoid psi-end group (MNXM742258; chebi:139114), C19H27*, charge 0, SMILES [*]/C=C(C)/C=C/C=C(C)/C=C/C=C(\C)CCC=C(C)C
- a carotenoid epsilon-end group (MNXM742259; chebi:139115), C19H27*, charge 0, SMILES [*]/C=C(C)/C=C/C=C(C)/C=C/[C@H]1C(C)=CCCC1(C)C
EC numbers: 5.5.1.18 (lycopene epsilon-cyclase)

The same reaction in each source database:
- Rhea 55616: a carotenoid psi-end derivative = a carotenoid epsilon-end derivative
